Pathway figure: Schematic diagram of carbon metabolism and BC biosynthesis pathways in Komagataeibacter sp
Paper: Insights into Bacterial Cellulose Biosynthesis from Different Carbon Sources and the Associated Biochemical Transformation Pathways in Komagataeibacter sp. W1. Shan-Shan Wang, et al. Polymers (Basel). 2018 Sep;10(9):963. PMC6403882, F6

Caption: Schematic diagram of carbon metabolism and BC biosynthesis pathways in Komagataeibacter sp. W1. The comprehensive analysis was conducted by incorporating the key metabolic intermediates and associated enzymes responsible for carbon source transformation and BC biosynthesis in different KEGG pathways. The numbers in the figure are the Enzyme Commission number, while the red and black ones indicate the associated enzymes present and absent respectively in Komagataeibacter sp. W1. The asterisks indicate the enzymes absent in the labeled pathways but present in other pathways in our study, thus it is unknown whether they work in the labeled pathways. The question mark indicating whether the pathway is present, is unclear based on our data and remains for future investigations. More information of the enzymes and the associated genes and pathways (ko numbers) are listed in . P, phosphate; GDP, guanosine diphosphate; UDP, uridine diphosphate; PRPP, phosphoribosyl pyrophosphate; ThPP, thiamine diphosphate; TCA, tricarboxylic acid cycle; Acetyl-CoA, acetyl coenzyme A.
